Pathway figure: Functional network of proteins in stage 3 breast cancer samples
Paper: Comparative proteomic analysis of different stages of breast cancer tissues using ultra high performance liquid chromatography tandem mass spectrometer. Abdullah Saleh Al-wajeeh, et al. PLoS One. 2020;15(1):e0227404. PMC6964830, F8
Text mining of the figure suggests these Homo sapiens genes: FKBP9, FKBP10, ISLR, MOB1A, NPHP4, WWC1
Text mining of the figure suggests these Mus musculus genes: Fkbp9, Fkbp10, Islr, Mob1a, Nphp4, Wwc1

Caption: (A) Functional network of proteins in stage 3 breast cancer samples. (B) Molecular pathway of the proteins in stage 3 breast cancer samples, as predicted by STRING.
